Reaction: (+)-anti-BPDE (MNXM165240) + glutathione (MNXM490899) = Glutathione conjugate of (+)-anti-BPDE (MNXM167825)
Not balanced or not checked.

The same reaction in each source database:
- SABIO-RK: Reduced glutathione + (+)-anti-BPDE = Glutathione conjugate of (+)-anti-BPDE

Names: glutathione transferase
EC numbers: 2.5.1.18 (glutathione transferase)
Source identifiers: SABIO-RK 7061
MetaNetX MNXR141735
